Huang2014 - Systematic modeling for the insulin signaling network mediated by IRS1 and IRS2 (BioModels MODEL1912090001)

This is a mathematical model is which is a combination of systemic models for the insulin signaling network as mediated by insulin receptor substrate (IRS) 1 and 2.
Publication: Systematic modeling for the insulin signaling network mediated by IRS(1) and IRS(2). | Huang C, Wu M, Du J, Liu D, Chan C | Journal of theoretical biology , 8/ 2014 , Volume 355 , pages: 40-52 , PubMed ID: 24703981 | Department of Mathematics, Michigan State University, East Lansing, MI 48824, United States. | The hepatic insulin signaling mediated by insulin receptor substrates IRS1 and IRS2 plays a central role in maintaining glucose homeostasis under different physiological conditions. Although functions of individual components in the signaling network have been extensively studied, our knowledge is still limited with regard to how the signals are integrated and coordinated in the complex network to render their functional roles. In this study, we construct systematic models for the insulin signaling network mediated by IRS1 and IRS2, through the integration of current knowledge in the literature into mathematical models of insulin signaling pathways. We hypothesize that the specificity of the IRS signaling mechanisms emerges from the wiring and kinetics of the entire network. A discrete dynamic model is first constructed to account for the numerous dynamic features in the system, i.e., complex feedback circuits, different regulatory time-scales and cross-talks between pathways. Our simulation shows that the wiring of the network determines different functions of IRS1 and IRS2. We further collate and reconstruct a kinetic model of the network as a system of ordinary differential equations to provide an informative model for predicting phenotypes. A sensitivity analysis is applied to identify essential regulators for the signaling process.

Format: SBML (L2V4)

Annotations: hasProperty (2 statements)